EC 3.5.2.6: beta-lactamase (BRENDA) (part 8 of 44)
Reaction: A beta-lactam + H2O = a substituted beta-amino acid

Substrates and products (continued):
- cefepime + H2O -> ?; Aliivibrio salmonicida [Kristiansen 2015]
- cefmetazole + H2O -> (2R)-2-[(S)-carboxy{2-[(cyanomethyl)sulfanyl]acetamido}methoxymethyl]-5-{[(1-methyl-1H-tetrazol-5-yl)sulfanyl]methyl}-3,6-dihydro-2H-1,3-thiazine-4-carboxylic acid; Stenotrophomonas maltophilia [Crowder 1998]
- cefoperazone + H2O -> (2R)-2-[(R)-carboxy{[(2S)-2-[(4-ethyl-2,3-dioxopiperazine-1-carbonyl)amino]-2-(4-hydroxyphenyl)acetyl]amino}methyl]-5-{[(1-methyl-1H-tetrazol-5-yl)sulfanyl]methyl}-3,6-dihydro-2H-1,3-thiazine-4-carboxylic acid; Morganella morganii, Morganella morganii GN5407, Serratia fonticola, [Haemophilus] ducreyi, Kluyvera ascorbata [Toda 1981, Peduzzi 1997, Lawung 2001, Rodriguez 2007]
- cefoperazone + H2O -> (2R)-2-[(R)-carboxy{[(2S)-2-[(4-ethyl-2,3-dioxopiperazine-1-carbonyl)amino]-2-(4-hydroxyphenyl)acetyl]amino}methyl]-5-{[(1-methyl-1H-tetrazol-5-yl)sulfanyl]methyl}-3,6-dihydro-2H-1,3-thiazine-4-carboxylic acid (11% relative activity to cephaloridine); Proteus penneri [Grace 1986]
- cefotaxime + H2O -> (2R)-5-[(acetyloxy)methyl]-2-[(R)-[[(2E)-2-(2-amino-1,3-thiazol-4-yl)-2-(methoxyimino)acetyl]amino](carboxy)methyl]-3,6-dihydro-2H-1,3-thiazine-4-carboxylic acid; Streptomyces antibioticus, Escherichia coli, Elizabethkingia meningoseptica, Stenotrophomonas maltophilia, Serratia fonticola, Bacteroides fragilis, Enterobacter cloacae, Enterobacter cloacae NOR-1, Escherichia coli HKY28, Providencia stuartii, Pseudomonas aeruginosa, Janthinobacterium lividum, Mycolicibacterium fortuitum, Morganella morganii subsp. morganii, Morganella morganii subsp. morganii PP37, Morganella morganii subsp. morganii PP19, Morganella morganii subsp. morganii PP29, Citrobacter koseri, Citrobacter koseri CK4, Yersinia ruckeri, Pseudomonas putida, Chryseobacterium indologenes, Alkalihalobacillus clausii, Serratia fonticola UTAD54, Klebsiella pneumoniae, Klebsiella pneumoniae CHAK36, Escherichia coli TUM1121, Kluyvera ascorbata, Serratia marcescens, Pseudomonas aeruginosa SL2, Pectobacterium carotovorum, Citrobacter freundii, Klebsiella aerogenes, Klebsiella aerogenes SS-13, Shigella sonnei, Shigella sonnei UIH-1, Burkholderia cenocepacia, Aeromonas hydrophila, Escherichia coli RB791, Escherichia coli E384, Aeromonas enteropelogenes, plasmid pBC, Pseudomonas luteola, plasmid pQE32Chl17, Pseudomonas aeruginosa PS297, uncultured bacterium, Mycolicibacterium smegmatis, Mycolicibacterium smegmatis ATCC 700084, Mycolicibacterium smegmatis mc(2)155 [Erne 1983, Vakulenko 1999, Rossolini 1998, Crowder 1998, Peduzzi 1997, Toney 1997, Mariotte-Boyer 1996, Doi 2004, Caporale 2004, Castanheira 2004, Docquier 2004, Poirel 2005a, Gacar 2005, Alba 2005, Sauvage 2006, Power 2006, Petrella 2006, Mammeri 2006, Docquier 2003, Perilli 2006, Girlich 2007, Fonseca 2007, Marchiaro 2007, Bae 2007, Ishii 2007]
- cefotaxime + H2O -> (2R)-5-[(acetyloxy)methyl]-2-[(R)-[[(2E)-2-(2-amino-1,3-thiazol-4-yl)-2-(methoxyimino)acetyl]amino](carboxy)methyl]-3,6-dihydro-2H-1,3-thiazine-4-carboxylic acid; further papers [Rodriguez 2007, Zhao 2007, Juan 2008, Koh 2008, Mendonca 2008, Stoczko 2008, Samuelsen 2008b, Sekiguchi 2008, Perilli 2008, Mammeri 2009, Nagano 2009, Poirel 2009, Leonard 2008, Bebrone 2008, Lejeune 2008, Wang 2008, Chen 2009, Perez-Llarena 2008, De Luca 2010, Papp-Wallace 2010, Doublet 2010, Docquier 2009, De Wals 2009, Borgianni 2011, Santella 2011]
- cefotaxime + H2O -> (2R)-5-[(acetyloxy)methyl]-2-[(R)-[[(2E)-2-(2-amino-1,3-thiazol-4-yl)-2-(methoxyimino)acetyl]amino](carboxy)methyl]-3,6-dihydro-2H-1,3-thiazine-4-carboxylic acid; further papers [Lee 2011, Cha 2016, Bansal 2017]
- cefotaxime + H2O -> (2R)-5-[(acetyloxy)methyl]-2-[(R)-[[(2E)-2-(2-amino-1,3-thiazol-4-yl)-2-(methoxyimino)acetyl]amino](carboxy)methyl]-3,6-dihydro-2H-1,3-thiazine-4-carboxylic acid (48% relative activity to cephaloridine); Proteus penneri [Grace 1986]
- cefotaxime + H2O -> (2R)-5-[(acetyloxy)methyl]-2-[(R)-[[(2E)-2-(2-amino-1,3-thiazol-4-yl)-2-(methoxyimino)acetyl]amino](carboxy)methyl]-3,6-dihydro-2H-1,3-thiazine-4-carboxylic acid (GC1 beta-lactamase); Enterobacter cloacae [Kumar 2004]
- cefotaxime + H2O -> (2R)-5-[(acetyloxy)methyl]-2-[(R)-[[(2E)-2-(2-amino-1,3-thiazol-4-yl)-2-(methoxyimino)acetyl]amino](carboxy)methyl]-3,6-dihydro-2H-1,3-thiazine-4-carboxylic acid (beta-lactamases CTX-M-25); Escherichia coli [Munday 2004]
- cefotaxime + H2O -> (2R)-5-[(acetyloxy)methyl]-2-[(R)-[[(2E)-2-(2-amino-1,3-thiazol-4-yl)-2-(methoxyimino)acetyl]amino](carboxy)methyl]-3,6-dihydro-2H-1,3-thiazine-4-carboxylic acid (beta-lactamases CTX-M-26); Klebsiella pneumoniae [Munday 2004]
- cefotaxime + H2O -> (2R)-5-[(acetyloxy)methyl]-2-[(R)-[[(2E)-2-(2-amino-1,3-thiazol-4-yl)-2-(methoxyimino)acetyl]amino](carboxy)methyl]-3,6-dihydro-2H-1,3-thiazine-4-carboxylic acid (conformational restriction of the extended OMEGA loop in the enzyme is probably responsible for the long-living acyl-enzyme intermediate and transition effects of cefotaxime); Enterobacter cloacae [Kumar 2004]
- cefotaxime + H2O -> (2R)-5-[(acetyloxy)methyl]-2-[(R)-[[(2E)-2-(2-amino-1,3-thiazol-4-yl)-2-(methoxyimino)acetyl]amino](carboxy)methyl]-3,6-dihydro-2H-1,3-thiazine-4-carboxylic acid (low specific activity); Mycolicibacterium fortuitum [Sauvage 2006]
- cefotaxime + H2O -> (2R)-5-[(acetyloxy)methyl]-2-[(R)-[[(2E)-2-(2-amino-1,3-thiazol-4-yl)-2-(methoxyimino)acetyl]amino](carboxy)methyl]-3,6-dihydro-2H-1,3-thiazine-4-carboxylic acid (plasmid-encoded, pBC1e, beta-lactamase ACT-1); Escherichia coli [Bauvois 2005]
- cefotaxime + H2O -> (2R)-5-[(acetyloxy)methyl]-2-[(R)-[[(2E)-2-(2-amino-1,3-thiazol-4-yl)-2-(methoxyimino)acetyl]amino](carboxy)methyl]-3,6-dihydro-2H-1,3-thiazine-4-carboxylic acid (plasmid-encoded, pBC2e, beta-lactamase MIR-1); Escherichia coli [Bauvois 2005]
- cefotaxime + H2O -> (2R)-5-[(acetyloxy)methyl]-2-[(R)-[[(2E)-2-(2-amino-1,3-thiazol-4-yl)-2-(methoxyimino)acetyl]amino](carboxy)methyl]-3,6-dihydro-2H-1,3-thiazine-4-carboxylic acid (plasmid-encoded, pBC3e, beta-lactamase CMY-1); Escherichia coli [Bauvois 2005]
- cefotaxime + H2O -> (2R)-5-[(acetyloxy)methyl]-2-[(R)-[[(2E)-2-(2-amino-1,3-thiazol-4-yl)-2-(methoxyimino)acetyl]amino](carboxy)methyl]-3,6-dihydro-2H-1,3-thiazine-4-carboxylic acid (plasmid-encoded, pBC4e, beta-lactamase CMY-2); Escherichia coli [Bauvois 2005]
- cefotaxime + H2O -> (2R)-5-[(acetyloxy)methyl]-2-[(R)-[[(2E)-2-(2-amino-1,3-thiazol-4-yl)-2-(methoxyimino)acetyl]amino](carboxy)methyl]-3,6-dihydro-2H-1,3-thiazine-4-carboxylic acid (poor substrate for P99 beta-lactamase); Enterobacter cloacae [Kumar 2004]
- cefotaxime + H2O -> ?; Pseudomonas otitidis [Borgianni 2015]
- cefotetan + H2O -> (2R)-2-[(S)-{[4-(2-amino-1-carboxy-2-oxoethylidene)-1,3-dithietane-2-carbonyl]amino}(carboxy)methoxymethyl]-5-{[(1-methyl-1H-tetrazol-5-yl)sulfanyl]methyl}-3,6-dihydro-2H-1,3-thiazine-4-carboxylic acid; Enterobacter cloacae [Mariotte-Boyer 1996]
- cefotiam + H2O -> (2R)-2-[(R)-[2-(2-amino-1,3-thiazol-4-yl)acetamido](carboxy)methyl]-5-[({1-[2-(dimethylamino)ethyl]-1H-tetrazol-5-yl}sulfanyl)methyl]-3,6-dihydro-2H-1,3-thiazine-4-carboxylic acid; Pseudomonas aeruginosa, Serratia fonticola [Murata 1981, Peduzzi 1997]
- cefoxitin + H2O -> (2R)-5-[(carbamoyloxy)methyl]-2-[(S)-carboxy(methoxy)[(thiophen-2-ylacetyl)amino]methyl]-3,6-dihydro-2H-1,3-thiazine-4-carboxylic acid; Streptomyces antibioticus, Elizabethkingia meningoseptica, Stenotrophomonas maltophilia, Bacteroides fragilis, Enterobacter cloacae, Bacillus licheniformis, Acinetobacter pittii, Escherichia coli, Escherichia coli HKY28, Pseudomonas aeruginosa, Mycolicibacterium fortuitum, Mycobacterium tuberculosis, Morganella morganii subsp. morganii, Morganella morganii subsp. morganii PP37, Morganella morganii subsp. morganii PP19, Morganella morganii subsp. morganii PP29, Yersinia ruckeri, Alkalihalobacillus clausii, Serratia fonticola, Klebsiella pneumoniae, Klebsiella pneumoniae CHAK36, Kluyvera ascorbata, Serratia marcescens, Pseudomonas putida, Pectobacterium carotovorum, Citrobacter freundii, Burkholderia cenocepacia, Escherichia coli E384, Aeromonas enteropelogenes, Pseudomonas aeruginosa PS297, Serratia fonticola UTAD54, Achromobacter sp. sallbros1 [Erne 1983, Rossolini 1998, Crowder 1998, Toney 1997, Mariotte-Boyer 1996, Fonze 2002, Garrity 2004, Beceiro 2004, Doi 2004, Castanheira 2004, Alba 2005, Sauvage 2006, Wang 2006, Power 2006, Mammeri 2006, Girlich 2007, Fonseca 2007, Marchiaro 2007, Hugonnet 2007, Bae 2007, Rodriguez 2007, Zhao 2007, Koh 2008, Stoczko 2008, Samuelsen 2008b]
- cefoxitin + H2O -> (2R)-5-[(carbamoyloxy)methyl]-2-[(S)-carboxy(methoxy)[(thiophen-2-ylacetyl)amino]methyl]-3,6-dihydro-2H-1,3-thiazine-4-carboxylic acid; further papers [Sekiguchi 2008, Mammeri 2009, Poirel 2009, Wang 2008, Chen 2009, De Luca 2010, Docquier 2009, Borgianni 2011, Santella 2011, Fonseca 2011, El Salabi 2012]
- cefoxitin + H2O -> (2R)-5-[(carbamoyloxy)methyl]-2-[(S)-carboxy(methoxy)[(thiophen-2-ylacetyl)amino]methyl]-3,6-dihydro-2H-1,3-thiazine-4-carboxylic acid (plasmid-encoded, pBC1e, beta-lactamase ACT-1); Escherichia coli [Bauvois 2005]
- cefoxitin + H2O -> (2R)-5-[(carbamoyloxy)methyl]-2-[(S)-carboxy(methoxy)[(thiophen-2-ylacetyl)amino]methyl]-3,6-dihydro-2H-1,3-thiazine-4-carboxylic acid (plasmid-encoded, pBC2e, beta-lactamase MIR-1); Escherichia coli [Bauvois 2005]
- cefoxitin + H2O -> (2R)-5-[(carbamoyloxy)methyl]-2-[(S)-carboxy(methoxy)[(thiophen-2-ylacetyl)amino]methyl]-3,6-dihydro-2H-1,3-thiazine-4-carboxylic acid (plasmid-encoded, pBC3e, beta-lactamase CMY-1); Escherichia coli [Bauvois 2005]
- cefoxitin + H2O -> (2R)-5-[(carbamoyloxy)methyl]-2-[(S)-carboxy(methoxy)[(thiophen-2-ylacetyl)amino]methyl]-3,6-dihydro-2H-1,3-thiazine-4-carboxylic acid (plasmid-encoded, pBC4e, beta-lactamase CMY-2); Escherichia coli [Bauvois 2005]
- cefoxitin + H2O -> (2R)-5-[(carbamoyloxy)methyl]-2-[(S)-carboxy(methoxy)[2-(thiophen-2-yl)acetamido]methyl]-3,6-dihydro-2H-1,3-thiazine-4-carboxylic acid (high activity); Mycobacterium tuberculosis, Mycobacterium tuberculosis H37Rv [Chow 2013]
- cefoxitin + H2O -> (2R)-5-[(carbamoyloxy)methyl]-2-[(S)-carboxy(methoxy)[2-(thiophen-2-yl)acetamido]methyl]-3,6-dihydro-2H-1,3-thiazine-4-carboxylic acid (low activity); Klebsiella pneumoniae, Escherichia coli [Makena 2015]
- cefoxitin + H2O -> ?; Aliivibrio salmonicida [Kristiansen 2015]
- cefpirome + H2O -> (2S)-2-[(R)-{[(2Z)-2-(2-amino-1,3-thiazol-4-yl)-2-(methoxyimino)acetyl]amino}(carboxy)methyl]-5-[(6,7-dihydro-5H-cyclopenta[b]pyridin-1-ium-1-yl)methyl]-3,6-dihydro-2H-1,3-thiazine-4-carboxylate; Serratia fonticola, Shewanella algae, Escherichia coli, Alkalihalobacillus clausii, Pseudomonas aeruginosa, Aeromonas enteropelogenes [Peduzzi 1997, Heritier 2004, Doi 2004, Girlich 2007, Marchiaro 2007, De Luca 2010]
- cefpodoxime + H2O -> (2R)-2-[(R)-{[(2Z)-2-(2-amino-1,3-thiazol-4-yl)-2-(methoxyimino)acetyl]amino}(carboxy)methyl]-5-(methoxymethyl)-3,6-dihydro-2H-1,3-thiazine-4-carboxylic acid; Escherichia coli [Ishii 2007]
- cefprozil + H2O -> (2R)-2-[(R)-{[(2R)-2-amino-2-(4-hydroxyphenyl)acetyl]amino}(carboxy)methyl]-5-[(1E)-prop-1-en-1-yl]-3,6-dihydro-2H-1,3-thiazine-4-carboxylic acid; Stenotrophomonas maltophilia [Crowder 1998]
- cefsulodin + H2O -> (2R)-5-[(4-carbamoylpyridin-1-ium-1-yl)methyl]-2-[(R)-carboxy{[(2R)-2-phenyl-2-sulfoacetyl]amino}methyl]-3,6-dihydro-2H-1,3-thiazine-4-carboxylate; Stenotrophomonas maltophilia, Pseudomonas aeruginosa [Crowder 1998, Girlich 2004]
- cefsulodine + H2O -> (2R)-5-[(4-carbamoylpyridin-1-ium-1-yl)methyl]-2-[(R)-carboxy{[(2R)-2-phenyl-2-sulfoacetyl]amino}methyl]-3,6-dihydro-2H-1,3-thiazine-4-carboxylate; Pseudomonas aeruginosa [Poirel 2005a]
- ceftaxidime + H2O -> (2R)-2-[(R)-{[(2Z)-2-(2-amino-1,3-thiazol-4-yl)-2-{[(2-carboxypropan-2-yl)oxy]imino}acetyl]amino}(carboxy)methyl]-5-[(pyridin-1-ium-1-yl)methyl]-3,6-dihydro-2H-1,3-thiazine-4-carboxylate; Klebsiella pneumoniae [Bae 2007]
- ceftazidime + H2O -> (2R)-2-[(R)-[[(2Z)-2-(2-amino-1,3-thiazol-4-yl)-2-[[(2-carboxypropan-2-yl)oxy]imino]acetyl]amino](carboxy)methyl]-5-(pyridinium-1-ylmethyl)-3,6-dihydro-2H-1,3-thiazine-4-carboxylate; Aeromonas enteropelogenes, Pseudomonas luteola, Klebsiella pneumoniae, Pseudomonas aeruginosa, Achromobacter sp. sallbros1, uncultured bacterium [De Luca 2010, Doublet 2010, Docquier 2009, Borgianni 2011, Santella 2011, Lee 2011, El Salabi 2012, Cha 2016]
- ceftazidime + H2O -> (2R)-2-[(R)-[[(2Z)-2-(2-amino-1,3-thiazol-4-yl)-2-[[(2-carboxypropan-2-yl)oxy]imino]acetyl]amino](carboxy)methyl]-5-[(pyridin-1-ium-1-yl)methyl]-3,6-dihydro-2H-1,3-thiazine-4-carboxylate; Salmonella enterica [Ruggiero 2014]
- ceftazidime + H2O -> (2R)-2-[(R)-[[(2Z)-2-(2-amino-1,3-thiazol-4-yl)-2-[[(2-carboxypropan-2-yl)oxy]imino]acetyl]amino](carboxy)methyl]-5-[(pyridin-1-ium-1-yl)methyl]-3,6-dihydro-2H-1,3-thiazine-4-carboxylate (low activity); Klebsiella pneumoniae, Escherichia coli [Makena 2015]
- ceftazidime + H2O -> (2R)-2-[(R)-{[(2Z)-2-(2-amino-1,3-thiazol-4-yl)-2-{[(2-carboxypropan-2-yl)oxy]imino}acetyl]amino}(carboxy)methyl]-5-[(pyridin-1-ium-1-yl)methyl]-3,6-dihydro-2H-1,3-thiazine-4-carboxylate; Streptomyces antibioticus, Escherichia coli, Serratia fonticola, Bacteroides fragilis, Enterobacter cloacae, Shewanella algae, Providencia stuartii, Pseudomonas aeruginosa, Janthinobacterium lividum, Mycobacterium tuberculosis, Morganella morganii subsp. morganii, Citrobacter koseri, Yersinia ruckeri, Pseudomonas putida, Alkalihalobacillus clausii, Kluyvera ascorbata, Klebsiella pneumoniae, Pectobacterium carotovorum, Citrobacter freundii, Shigella sonnei, Shigella sonnei UIH-1, Burkholderia cenocepacia [Erne 1983, Vakulenko 1999, Peduzzi 1997, Toney 1997, Mariotte-Boyer 1996, Heritier 2004, Doi 2004, Caporale 2004, Castanheira 2004, Docquier 2004, Gacar 2005, Alba 2005, Wang 2006, Power 2006, Petrella 2006, Mammeri 2006, Docquier 2003, Girlich 2007, Fonseca 2007, Marchiaro 2007, Hugonnet 2007, Rodriguez 2007, Juan 2008, Koh 2008, Mendonca 2008]
- ceftazidime + H2O -> (2R)-2-[(R)-{[(2Z)-2-(2-amino-1,3-thiazol-4-yl)-2-{[(2-carboxypropan-2-yl)oxy]imino}acetyl]amino}(carboxy)methyl]-5-[(pyridin-1-ium-1-yl)methyl]-3,6-dihydro-2H-1,3-thiazine-4-carboxylate; further papers [Stoczko 2008, Samuelsen 2008b, Sekiguchi 2008, Mammeri 2009, Nagano 2009, Poirel 2009, Chen 2009]
- ceftazidime + H2O -> (2R)-2-[(R)-{[(2Z)-2-(2-amino-1,3-thiazol-4-yl)-2-{[(2-carboxypropan-2-yl)oxy]imino}acetyl]amino}(carboxy)methyl]-5-[(pyridin-1-ium-1-yl)methyl]-3,6-dihydro-2H-1,3-thiazine-4-carboxylate (30°C, pH 7.0. The affinity of MIR-4 beta-lactamase for ceftazidime is quite low); Escherichia coli, Escherichia coli E384 [Wang 2008]
- ceftazidime + H2O -> (2R)-2-[(R)-{[(2Z)-2-(2-amino-1,3-thiazol-4-yl)-2-{[(2-carboxypropan-2-yl)oxy]imino}acetyl]amino}(carboxy)methyl]-5-[(pyridin-1-ium-1-yl)methyl]-3,6-dihydro-2H-1,3-thiazine-4-carboxylate (5% of the activity with amoxicillin); Shewanella livingstonensis [Poirel 2005b]
- ceftazidime + H2O -> (2R)-2-[(R)-{[(2Z)-2-(2-amino-1,3-thiazol-4-yl)-2-{[(2-carboxypropan-2-yl)oxy]imino}acetyl]amino}(carboxy)methyl]-5-[(pyridin-1-ium-1-yl)methyl]-3,6-dihydro-2H-1,3-thiazine-4-carboxylate (beta-lactamases CTX-M-25); Escherichia coli [Munday 2004]
- ceftazidime + H2O -> (2R)-2-[(R)-{[(2Z)-2-(2-amino-1,3-thiazol-4-yl)-2-{[(2-carboxypropan-2-yl)oxy]imino}acetyl]amino}(carboxy)methyl]-5-[(pyridin-1-ium-1-yl)methyl]-3,6-dihydro-2H-1,3-thiazine-4-carboxylate (beta-lactamases CTX-M-26); Klebsiella pneumoniae [Munday 2004]
- ceftazidime + H2O -> (2R)-2-[(R)-{[(2Z)-2-(2-amino-1,3-thiazol-4-yl)-2-{[(2-carboxypropan-2-yl)oxy]imino}acetyl]amino}(carboxy)methyl]-5-[(pyridin-1-ium-1-yl)methyl]-3,6-dihydro-2H-1,3-thiazine-4-carboxylate (cephalosporin antibiotic); Enterobacter cloacae, Pseudomonas aeruginosa, Pseudomonas putida, Serratia marcescens, Klebsiella pneumoniae, Acinetobacter sp. [Picao 2008]
- ceftazidime + H2O -> (2R)-2-[(R)-{[(2Z)-2-(2-amino-1,3-thiazol-4-yl)-2-{[(2-carboxypropan-2-yl)oxy]imino}acetyl]amino}(carboxy)methyl]-5-[(pyridin-1-ium-1-yl)methyl]-3,6-dihydro-2H-1,3-thiazine-4-carboxylate (poorly active against ceftazidime and aztreonam); Escherichia coli, Escherichia coli TUM1121 [Ishii 2007]
- ceftazidime + H2O -> (2R)-2-[(R)-{[(2Z)-2-(2-amino-1,3-thiazol-4-yl)-2-{[(2-carboxypropan-2-yl)oxy]imino}acetyl]amino}(carboxy)methyl]-5-[(pyridin-1-ium-1-yl)methyl]-3,6-dihydro-2H-1,3-thiazine-4-carboxylate (preferred and best substrate); Klebsiella aerogenes [Perilli 2008]
- ceftazidime + H2O -> ?; Aliivibrio salmonicida [Kristiansen 2015]
- ceftizoxime + H2O -> (2R)-2-[(R)-{[(2Z)-2-(2-amino-1,3-thiazol-4-yl)-2-(methoxyimino)acetyl]amino}(carboxy)methyl]-3,6-dihydro-2H-1,3-thiazine-4-carboxylic acid; Stenotrophomonas maltophilia, Escherichia coli [Crowder 1998, Ishii 2007]
- ceftriaxone + H2O -> (2R)-2-[(R)-[[(2Z)-2-(2-amino-1,3-thiazol-4-yl)-2-(methoxyimino)acetyl]amino](carboxy)methyl]-5-[[(6-hydroxy-2-methyl-5-oxo-2,5-dihydro-1,2,4-triazin-3-yl)sulfanyl]methyl]-3,6-dihydro-2H-1,3-thiazine-4-carboxylic acid; Serratia fonticola, Pseudomonas aeruginosa, Alkalihalobacillus clausii, Mycobacterium tuberculosis, Pectobacterium carotovorum, Aeromonas enteropelogenes, Mycolicibacterium smegmatis [Peduzzi 1997, Poirel 2005a, Girlich 2007, Hugonnet 2007, Stoczko 2008, De Luca 2010, Bansal 2017]
- ceftriaxone + H2O -> (2R)-2-[(R)-[[(2Z)-2-(2-amino-1,3-thiazol-4-yl)-2-(methoxyimino)acetyl]amino](carboxy)methyl]-5-[[(6-hydroxy-2-methyl-5-oxo-2,5-dihydro-1,2,4-triazin-3-yl)sulfanyl]methyl]-3,6-dihydro-2H-1,3-thiazine-4-carboxylic acid (23% relative activity to cephaloridine); Proteus penneri [Grace 1986]

References:
[Grace 1986] Grace, M.E.; Gregory, F.M.; Hung, P.P.; Fu, K.P. Purification and properties of a beta-lactamase from Proteus penneri (1986), J. Antibiot., 7, 938-942.
[Erne 1983] Erne, A.M.; Zahner, H.; Werner, R.G. Isolation and characterisation of the potent broad spectrum beta-lactamase AME 1 from Streptomyces antibioticus ssp. antibioticus (1983), FEMS Microbiol. Lett., 16, 117-121.
[Toda 1981] Toda, M.; Inoue, M.; Mitsuhashi, S. Properties of cephalosporinase from Proteus morganii (1981), J. Antibiot., 11, 1469-1475.
[Murata 1981] Murata, T.; Minami, S.; Yasuda, K.; Iyobe, S.; Inoue, M.; Mitsuhashi, S. Purification and properties of cephalosporinase from Pseudomonas aeruginosa (1981), J. Antibiot., 9, 1164-1170.
[Vakulenko 1999] Vakulenko, S.B.; Taibi-Tronche, P.; Toth, M.; Massova, I.; Lerner, S.A.; Mobashery, S. Effects on substrate profile by mutational substitutions at position 164 and 179 of the class A TEMpUC19beta-lactamase from Escherichia coli (1999), J. Biol. Chem., 274, 23052-23060.
[Rossolini 1998] Rossolini, G.M.; Franceschini, N.; Riccio, M.L.; Mercuri, P.S.; Perilli, M.; Galleni, M.; Frere, J.M.; Amicosante,G. Characterisation and sequence of the Chryseobacterium (flavobacterium) meningosepticum carbapenemase: a new molecular class B beta-lactamase showing a broad substrate profile (1998), Biochem. J., 332, 145-152.
[Crowder 1998] Crowder, M.W.; Walsh, T.R.; Banovic, L.; Pettit, M.; Spencer, J. Overexpression, purification, and characterization of the cloned metallo-beta-lactamase L1 from Stenotrophomonas maltophilia (1998), Antimicrob. Agents Chemother., 42, 921-926.
[Peduzzi 1997] Peduzzi, J.; Farzaneh, S.; Reynaud, A.; Barthelemy, M.; Labia, R. Characterization and amino acid sequence analysis of a new oxyimino cephalosporin-hydrolysing class A beta-lactamase from Serratia fonticolc CUV (1997), Biochim. Biophys. Acta, 1341, 58-70.
[Toney 1997] Toney, J.H.; Wu, J.K.; Overbye, K.M.; Thompson, C.M.; Pompliano, D.L. High-yield expression, purification, and characterization of active, soluble Bacteroides fragilis metallo-beta-lactamase, CcrA (1997), Protein Expr. Purif., 9, 355-362.
[Mariotte-Boyer 1996] Mariotte-Boyer, S.; Nicolas-Chanoine, M.H.; Labia, R. A kinetic study of NMC-A beta-lactamase, an Ambler class A carbapenemase also hydrolysing cephamycins (1996), FEMS Microbiol. Lett., 143, 29-33.
[Fonze 2002] Fonze, E.; Vanhove, M.; Dive, G.; Sauvage, E.; Frere, J.M.; Charlier, P. Crystal structures of the Bacillus licheniformis BS3 class A beta-lactamase and of the acyl-enzyme adduct formed with cefoxitin (2002), Biochemistry, 41, 1877-1885.
[Kumar 2004] Kumar, S.; Adediran, S.A.; Nukaga, M.; Pratt, R.F. Kinetics of turnover of cefotaxime by the Enterobacter cloacae P99 and GCl beta-lactamases: two free enzyme forms of the P99 beta-lactamase detected by a combination of pre- and post-steady state kinetics (2004), Biochemistry, 43, 2664-2672.
[Garrity 2004] Garrity, J.D.; Carenbauer, A.L.; Herron, L.R.; Crowder, M.W. Metal binding Asp-120 in metallo-beta-lactamase L1 from Stenotrophomonas maltophilia plays a crucial role in catalysis (2004), J. Biol. Chem., 279, 920-927.
[Lawung 2001] Lawung, R.; Prachayasittikul, V.; Bulow, L. Purification and characterization of a beta-lactamase from Haemophilus ducreyi in Escherichia coli (2001), Protein Expr. Purif., 23, 151-158.
[Beceiro 2004] Beceiro, A.; Dominguez, L.; Ribera, A.; Vila, J.; Molina, F.; Villanueva, R.; Eiros, J.M.; Bou, G. Molecular characterization of the gene encoding a new AmpC beta-lactamase in a clinical strain of acinetobacter genomic species 3 (2004), Antimicrob. Agents Chemother., 48, 1374-1378.
[Heritier 2004] Heritier, C.; Poirel, L.; Nordmann, P. Genetic and biochemical characterization of a chromosome-encoded carbapenem-hydrolyzing ambler class D beta-lactamase from Shewanella algae (2004), Antimicrob. Agents Chemother., 48, 1670-1675.
[Girlich 2004] Girlich, D.; Naas, T.; Nordmann, P. Biochemical characterization of the naturally occurring oxacillinase OXA-50 of Pseudomonas aeruginosa (2004), Antimicrob. Agents Chemother., 48, 2043-2048.
[Doi 2004] Doi, Y.; Wachino, J.; Ishiguro, M.; Kurokawa, H.; Yamane, K.; Shibata, N.; Shibayama, K.; Yokoyama, K.; Kato, H.; Yagi, T.; Arakawa, Y. Inhibitor-sensitive AmpC beta-lactamase variant produced by an Escherichia coli clinical isolate resistant to oxyiminocephalosporins and cephamycins (2004), Antimicrob. Agents Chemother., 48, 2652-2658.
[Caporale 2004] Caporale, B.; Franceschini, N.; Perilli, M.; Segatore, B.; Rossolini, G.M.; Amicosante, G. Biochemical characterization of laboratory mutants of extended-spectrum beta-lactamase TEM-60 (2004), Antimicrob. Agents Chemother., 48, 3579-3582.
[Castanheira 2004] Castanheira, M.; Toleman, M.A.; Jones, R.N.; Schmidt, F.J.; Walsh, T.R. Molecular characterization of a beta-lactamase gene, blaGIM-1, encoding a new subclass of metallo-beta-lactamase (2004), Antimicrob. Agents Chemother., 48, 4654-4661.
[Docquier 2004] Docquier, J.D.; Lopizzo, T.; Liberatori, S.; Prenna, M.; Thaller, M.C.; Frere, J.M.; Rossolini, G.M. Biochemical characterization of the THIN-B metallo-beta-lactamase of Janthinobacterium lividum (2004), Antimicrob. Agents Chemother., 48, 4778-4783.
[Munday 2004] Munday, C.J.; Boyd, D.A.; Brenwald, N.; Miller, M.; Andrews, J.M.; Wise, R.; Mulvey, M.R.; Hawkey, P.M. Molecular and kinetic comparison of the novel extended-spectrum beta-lactamases CTX-M-25 and CTX-M-26 (2004), Antimicrob. Agents Chemother., 48, 4829-4834.
[Poirel 2005a] Poirel, L.; Brinas, L.; Verlinde, A.; Ide, L.; Nordmann, P. BEL-1, a novel clavulanic acid-inhibited extended-spectrum beta-lactamase, and the class 1 integron In120 in Pseudomonas aeruginosa (2005), Antimicrob. Agents Chemother., 49, 3743-3748.
[Bauvois 2005] Bauvois, C.; Ibuka, A.S.; Celso, A.; Alba, J.; Ishii, Y.; Frere, J.M.; Galleni, M. Kinetic properties of four plasmid-mediated AmpC beta-lactamases (2005), Antimicrob. Agents Chemother., 49, 4240-4246.
[Gacar 2005] Gacar, G.G.; Midilli, K.; Kolayli, F.; Ergen, K.; Gundes, S.; Hosoglu, S.; Karadenizli, A.; Vahaboglu, H. Genetic and enzymatic properties of metallo-beta-lactamase VIM-5 from a clinical isolate of Enterobacter cloacae (2005), Antimicrob. Agents Chemother., 49, 4400-4403.
[Alba 2005] Alba, J.; Ishii, Y.; Thomson, K.; Moland, E.S.; Yamaguchi, K. Kinetics study of KPC-3, a plasmid-encoded class A carbapenem-hydrolyzing beta-lactamase (2005), Antimicrob. Agents Chemother., 49, 4760-4762.
[Sauvage 2006] Sauvage, E.; Fonze, E.; Quinting, B.; Galleni, M.; Frere, J.M.; Charlier, P. Crystal structure of the Mycobacterium fortuitum class A beta-lactamase: structural basis for broad substrate specificity (2006), Antimicrob. Agents Chemother., 50, 2516-2521.
[Wang 2006] Wang, F.; Cassidy, C.; Sacchettini, J.C. Crystal structure and activity studies of the Mycobacterium tuberculosis beta-lactamase reveal its critical role in resistance to beta-lactam antibiotics (2006), Antimicrob. Agents Chemother., 50, 2762-2771.
[Power 2006] Power, P.; Galleni, M.; Ayala, J.A.; Gutkind, G. Biochemical and molecular characterization of three new variants of AmpC beta-lactamases from Morganella morganii (2006), Antimicrob. Agents Chemother., 50, 962-967.
[Petrella 2006] Petrella, S.; Renard, M.; Ziental-Gelus, N.; Clermont, D.; Jarlier, V.; Sougakoff, W. Characterization of the chromosomal class A beta-lactamase CKO from Citrobacter koseri (2006), FEMS Microbiol. Lett., 254, 285-292.
[Mammeri 2006] Mammeri, H.; Poirel, L.; Nazik, H.; Nordmann, P. Cloning and functional characterization of the ambler class C beta-lactamase of Yersinia ruckeri (2006), FEMS Microbiol. Lett., 257, 57-62.
[Poirel 2005b] Poirel, L.; Heritier, C.; Nordmann, P. Genetic and biochemical characterization of the chromosome-encoded class B beta-lactamases from Shewanella livingstonensis (SLB-1) and Shewanella frigidimarina (SFB-1) (2005), J. Antimicrob. Chemother., 55, 680-685.
[Docquier 2003] Docquier, J.D.; Riccio, M.L.; Mugnaioli, C.; Luzzaro, F.; Endimiani, A.; Toniolo, A.; Amicosante, G.; Rossolini, G.M. IMP-12, a new plasmid-encoded metallo-beta-lactamase from a Pseudomonas putida clinical isolate. (2003), Antimicrob. Agents Chemother., 47, 1522-1528.
[Perilli 2006] Perilli, M.; Caporale, B.; Celenza, G.; Pellegrini, C.; Docquier, J.D.; Mezzatesta, M.; Rossolini, G.M.; Stefani, S.; Amicosante, G. Identification and characterization of a new metallo-beta-lactamase, IND-5, from a clinical isolate of Chryseobacterium indologenes (2006), Antimicrob. Agents Chemother., 51, 2988-2990.
[Girlich 2007] Girlich, D. ; Leclercq, R. ; Naas, T.; Nordmanni, P. Molecular and biochemical characterization of the chromosome-encoded class A beta-lactamase BCL-1 from Bacillus clausii (2007), Antimicrob. Agents Chemother., 51, 4009-4014.
[Fonseca 2007] Fonseca, F.; Sarmento, A.C.; Henriques, I.; Samyn, B.; van Beeumen, J.; Domingues,P.; Domingues, M.R.; Saavedra, M.J.; and Correia, A. Biochemical characterization of SFC-1, a class A carbapenem-hydrolyzing beta-lactamase (2007), Antimicrob. Agents Chemother., 51, 4512-4514.
[Marchiaro 2007] Marchiaro, P.; Tomatis, P.E.; Mussi, M.A.; Pasteran, F.; Viale, A.M; Limansky, A.S.; Vila, A.J. Biochemical characterization of metallo-beta-lactamase VIM-11 from a Pseudomonas aeruginosa clinical strain (2007), Antimicrob. Agents Chemother., 52, 2250-2252.
[Hugonnet 2007] Hugonnet, J.E.; Blanchard, J.S. Irreversible inhibition of the Mycobacterium tuberculosis beta-lactamase by clavulanate (2007), Biochemistry, 46, 11998-12004.
[Bae 2007] Bae, I.K.; Lee, Y-N.; Jeong, S.H.; Hong, S.G.; Lee, J.H.; Lee, S.H.; Kim, H.J.; Youn, H. Genetic and biochemical characterization of GES-5, an extended-spectrum class A beta-lactamase from Klebsiella pneumoniae (2007), Diagn. Microbiol. Infect. Dis., 58, 465-468.
[Ishii 2007] Ishii, Y.; Galleni, M.; Ma, L.; Frere, J.-M.; Yamaguchi, K. Biochemical characterisation of the CTX-M-14 beta-lactamase (2007), Int. J. Antimicrob. Agents, 29, 159-164.
[Rodriguez 2007] Rodriguez, M.M.; Power, P.; Bauvois, C.; Di Conza, J.; Ayala, J.A.; Galleni, M.; Gutkind, G. Characterisation of KLUA-9, a beta-lactamase from extended-spectrum cephalosporin-susceptible Kluyvera ascorbata, and genetic organisation of blaKLUA-9 (2007), Int. J. Antimicrob. Agents, 29, 332-337.
[Zhao 2007] Zhao, W.H.; Hu, Z.Q.; Chen, G.; Matsushita, K.; Fukuchi, K.; Shimamura, T. Characterization of imipenem-resistant Serratia marcescens producing IMP-type and TEM-type beta-lactamases encoded on a single plasmid (2007), Microbiol. Res., 162, 46-52.
[Juan 2008] Juan, C.; Beceiro, A.; Gutiérrez, O.; Albertí, S.; Garau, M.; Pérez, J.L.; Bou, G.; Oliver, A. Characterization of the new metallo-beta-lactamase VIM-13 and its integron-borne gene from a Pseudomonas aeruginosa clinical isolate in Spain (2008), Antimicrob. Agents Chemother., 52, 3589-3596.
[Koh 2008] Koh, T.H.; Yamaguchi, K.; Ishii, Y. Characterisation of the metallo-beta-lactamase VIM-6 and its genetic support (2008), Int. J. Antimicrob. Agents, 32, 446-449.
[Picao 2008] Picao, R.C.; Andrade, S.S.; Nicoletti, A.G.; Campana, E.H.; Moraes, G.C.; Mendes, R.E.; Gales, A.C. Metallo-beta-Lactamase detection: comparative evaluation of double-disk synergy versus combined disk tests for IMP, GIM, SIM, SPM or VIM-producing isolates (2008), J. Clin. Microbiol., 46, 2028-2037.
[Mendonca 2008] Mendonca, N.; Manageiro, V.; Bonnet, R.; Canica, M. Biochemical characterization of SHV-55, an extended-spectrum class a beta -lactamase from Klebsiella pneumoniae (2008), Antimicrob. Agents Chemother., 52, 1897-1898.
[Stoczko 2008] Stoczko, M.; Frere, J.; Rossolini, G.M.; Docquier, J. Functional diversity among metallo-beta -lactamases: characterization of the CAR-1 enzyme of Erwinia carotovora (2008), Antimicrob. Agents Chemother., 52, 2473-2479.
[Samuelsen 2008b] Samuelsen, O.; Castanheira, M.; Walsh, T.R.; Spencer, J. Kinetic characterization of VIM-7, a divergent member of the VIM metallo-beta -lactamase family (2008), Antimicrob. Agents Chemother., 52, 2905-2908.
[Sekiguchi 2008] Sekiguchi, J.; Morita, K.; Kitao, T.; Watanabe, N.; Okazaki, M.; Miyoshi-Akiyama, T.; Kanamori, M.; Kirikae, T. KHM-1, a novel plasmid-mediated metallo-beta -lactamase from a Citrobacter freundii clinical isolate (2008), Antimicrob. Agents Chemother., 52, 4194-4197.
[Perilli 2008] Perilli, M.; Celenza, G.; De Santis, F.; Pellegrini, C.; Forcella, C.; Rossolini, G.M.; Stefani, S.; Amicosante, G. E240V substitution increases catalytic efficiency toward ceftazidime in a new natural TEM-type extended-spectrum beta -lactamase, TEM-149, from Enterobacter aerogenes and Serratia marcescens clinical isolates (2008), Antimicrob. Agents Chemother., 52, 915-919.
[Mammeri 2009] Mammeri, H.; Galleni, M.; Nordmann, P. Role of the Ser-287-Asn replacement in the hydrolysis spectrum extension of AmpC beta -lactamases in Escherichia coli (2009), Antimicrob. Agents Chemother., 53, 323-326.
[Nagano 2009] Nagano, Y.; Nagano, N.; Wachino, J.; Ishikawa, K.; Arakawa, Y. Novel chimeric beta -lactamase CTX-M-64, a hybrid of CTX-M-15-like and CTX-M-14 beta -lactamases, found in a Shigella sonnei strain resistant to various oxyimino-cephalosporins, including ceftazidime (2009), Antimicrob. Agents Chemother., 53, 69-74.
[Poirel 2009] Poirel, L.; Rodriguez-Martinez, J.; Plesiat, P.; Nordmann, P. Naturally occurring class A beta -lactamases from the Burkholderia cepacia complex (2009), Antimicrob. Agents Chemother., 53, 876-882.
[Leonard 2008] Leonard, D.A.; Hujer, A.M.; Smith, B.A.; Schneider, K.D.; Bethel, C.R.; Hujer, K.M.; Bonomo, R.A. The role of OXA-1 beta -lactamase Asp66 in the stabilization of the active-site carbamate group and in substrate turnover (2008), Biochem. J., 410, 455-462.
[Bebrone 2008] Bebrone, C.; Anne, C.; Kerff, F.; Garau, G.; De Vriendt, K.; Lantin, R.; Devreese, B.; Van Beeumen, J.; Dideberg, O.; Frere, J.; Galleni, M. Mutational analysis of the zinc- and substrate-binding sites in the CphA metallo-beta -lactamase from Aeromonas hydrophila (2008), Biochem. J., 414, 151-159.
[Lejeune 2008] Lejeune, A.; Pain, R.H.; Charlier, P.; Frere, J.; Matagne, A. TEM-1 beta -lactamase folds in a nonhierarchical manner with transient non-native interactions involving the C-terminal region (2008), Biochemistry, 47, 1186-1193.
[Wang 2008] Wang, Q.; Cheng, J.; Chen, Y.; Ye, Y.; Li, J.; Zhang, X. Characterization of a novel AmpC-type plasmid-mediated beta -lactamase from an Escherichia coli strain isolated in China (2008), Curr. Microbiol., 57, 558-563.
[Chen 2009] Chen, Y.; Cheng, J.; Wang, Q.; Ye, Y.; Li, J.; Zhang, X. ACT-3, a novel plasmid-encoded class C beta -lactamase in a Klebsiella pneumoniae isolate from China (2009), Int. J. Antimicrob. Agents, 33, 95-96.
[Perez-Llarena 2008] Perez-Llarena, F.J.; Cartelle, M.; Mallo, S.; Beceiro, A.; Perez, A.; Villanueva, R.; Romero, A.; Bonnet, R.; Bou, G. Structure-function studies of arginine at position 276 in CTX-M beta -lactamases (2008), J. Antimicrob. Chemother., 61, 792-797.
[De Luca 2010] De Luca, F.; Giraud-Morin, C.; Rossolini, G.M.; Docquier, J.D.; Fosse, T. Genetic and biochemical characterization of TRU-1, the endogenous class C beta-lactamase from Aeromonas enteropelogenes (2010), Antimicrob. Agents Chemother., 54, 1547-1554.
[Papp-Wallace 2010] Papp-Wallace, K.M.; Taracila, M.; Hornick, J.M.; Hujer, A.M.; Hujer, K.M.; Distler, A.M.; Endimiani, A.; Bonomo, R.A. Substrate selectivity and a novel role in inhibitor discrimination by residue 237 in the KPC-2 beta-lactamase (2010), Antimicrob. Agents Chemother., 54, 2867-2877.
[Doublet 2010] Doublet, B.; Robin, F.; Casin, I.; Fabre, L.; Le Fleche, A.; Bonnet, R.; Weill, F.X. Molecular and biochemical characterization of the natural chromosome-encoded class A beta-lactamase from Pseudomonas luteola (2010), Antimicrob. Agents Chemother., 54, 45-51.
[Docquier 2009] Docquier, J.D.; Calderone, V.; De Luca, F.; Benvenuti, M.; Giuliani, F.; Bellucci, L.; Tafi, A.; Nordmann, P.; Botta, M.; Rossolini, G.M.; Mangani, S. Crystal structure of the OXA-48 beta-lactamase reveals mechanistic diversity among class D carbapenemases (2009), Chem. Biol., 16, 540-547.
[De Wals 2009] De Wals, P.Y.; Doucet, N.; Pelletier, J.N. High tolerance to simultaneous active-site mutations in TEM-1 beta-lactamase: Distinct mutational paths provide more generalized beta-lactam recognition (2009), Protein Sci., 18, 147-160.
[Borgianni 2011] Borgianni, L.; Prandi, S.; Salden, L.; Santella, G.; Hanson, N.D.; Rossolini, G.M.; Docquier, J.D. Genetic context and biochemical characterization of the IMP-18 metallo-beta-lactamase identified in a Pseudomonas aeruginosa isolate from the United States (2011), Antimicrob. Agents Chemother., 55, 140-145.
[Santella 2011] Santella, G.; Docquier, J.D.; Gutkind, G.; Rossolini, G.M.; Radice, M. Purification and biochemical characterization of IMP-13 metallo-beta-lactamase (2011), Antimicrob. Agents Chemother., 55, 399-401.
[Fonseca 2011] Fonseca, F.; Arthur, C.J.; Bromley, E.H.; Samyn, B.; Moerman, P.; Saavedra, M.J.; Correia, A.; Spencer, J. Biochemical characterization of Sfh-I, a subclass B2 metallo-beta-lactamase from Serratia fonticola UTAD54 (2011), Antimicrob. Agents Chemother., 55, 5392-5395.
[Lee 2011] Lee, K.; Yum, J.H.; Yong, D.; Jeong, S.H.; Rossolini, G.M.; Docquier, J.D.; Chong, Y. Biochemical characterization of the TEM-107 extended-spectrum beta-lactamase in a Klebsiella pneumoniae isolate from South Korea (2011), Antimicrob. Agents Chemother., 55, 5930-5932.
[El Salabi 2012] El Salabi, A.; Borra, P.S.; Toleman, M.A.; Samuelsen, O.; Walsh, T.R. Genetic and biochemical characterization of a novel metallo-beta-lactamase, TMB-1, from an Achromobacter xylosoxidans strain isolated in Tripoli, Libya (2012), Antimicrob. Agents Chemother., 56, 2241-2245.
[Ruggiero 2014] Ruggiero, M.; Kerff, F.; Herman, R.; Sapunaric, F.; Galleni, M.; Gutkind, G.; Charlier, P.; Sauvage, E.; Power, P. Crystal structure of the extended-spectrum beta-lactamase PER-2 and insights into the role of specific residues in the interaction with beta-lactams and beta-lactamase inhibitors (2014), Antimicrob. Agents Chemother., 58, 5994-6002.
[Borgianni 2015] Borgianni, L.; De Luca, F.; Thaller, M.C.; Chong, Y.; Rossolini, G.M.; Docquier, J.D. Biochemical characterization of the POM-1 metallo-beta-lactamase from Pseudomonas otitidis (2015), Antimicrob. Agents Chemother., 59, 1755-1758.
[Chow 2013] Chow, C.; Xu, H.; Blanchard, J.S. Kinetic characterization of hydrolysis of nitrocefin, cefoxitin, and meropenem by beta-lactamase from Mycobacterium tuberculosis (2013), Biochemistry, 52, 4097-4104.
[Makena 2015] Makena, A.; Brem, J.; Pfeffer, I.; Geffen, R.E.; Wilkins, S.E.; Tarhonskaya, H.; Flashman, E.; Phee, L.M.; Wareham, D.W.; Schofield, C.J. Biochemical characterization of New Delhi metallo-beta-lactamase variants reveals differences in protein stability (2015), J. Antimicrob. Chemother., 70, 463-469.
[Kristiansen 2015] Kristiansen, A.; Grgic, M.; Altermark, B.; Leiros, I. Properties and distribution of a metallo-beta-lactamase (ALI-1) from the fish pathogen Aliivibrio salmonicida LFI1238 (2015), J. Antimicrob. Chemother., 70, 766-772.
[Cha 2016] Cha, S.S.; An, Y.J. Crystal structure of EstSRT1, a family VIII carboxylesterase displaying hydrolytic activity toward oxyimino cephalosporins (2016), Biochem. Biophys. Res. Commun., 478, 818-824 .
[Bansal 2017] Bansal, A.; Kar, D.; Pandey, S.D.; Matcha, A.; Kumar, N.G.; Nathan, S.; Ghosh, A.S. A tyrosine residue along with a glutamic acid of the omega-like loop governs the beta-lactamase activity of MSMEG_4455 in Mycobacterium smegmatis (2017), Protein J., 36, 220-227 .